Pathway figure: Regulation of protein synthesis through the mTOR signaling pathway by amino acids and insulin
Paper: Leucine is a major regulator of muscle protein synthesis in neonates. Daniel A Columbus, et al. Amino Acids. ;47(2):259-270. PMC4304911, Fig. 3
Candidate Homo sapiens genes, from OCR of the figure and alias matching: IRS1, TSC2, TSC1, PDK1, MTOR, EIF4E

Caption: Regulation of protein synthesis through the mTOR signaling pathway by amino acids and insulin. Insulin binds to its receptor and activates insulin receptor substrate-1 (IRS-1) which in turn activates phosphoinositide-3 kinase (PI3K), phosphoinositide-dependent kinase (PDK), and Akt. Activation of Akt removes the inhibition of mTOR by the tuberous sclerosis complex 1 and 2 (TSC 1/2). Both amino acids and insulin activatemTOR, which results in inactivation of the eukaryotic initiation factor repressor 4E-binding protein 1 (4EBP1), release of eukaryotic initiation factor (eIF) 4E, and formation of the active eIF4E·eIF4G complex. mTOR also activates ribosomal protein S6 kinase 1 (S6K1) which in turn activates ribosomal protein S6 (S6) allowing recruitment of the 60S and 40S ribosomal subunits. Phosphorylation of S6 and formation of the active eIF4E·eIF4G complex stimulate translation initiation and protein synthesis.
